Curated chemical-gene interactions, Comparative Toxicogenomics Database
Organism: Mus musculus

Effects on cell and tissue processes:
- the compound results in increased positive regulation of behavioral fear response (PMID 29347925)
- the compound results in increased positive regulation of cytosolic calcium ion concentration, in Enteroendocrine Cells, Cell Line, Tumor (PMID 29347925)
- the compound results in increased positive regulation of neuronal signal transduction, in Olfactory Pathways, Ganglia, Sensory, Neurons (PMID 29347925)

Compound: 2,5-dimethylpyrazine (MeSH C075524)
